Caption: Metabolic reconstruction of relevant metabolic features and amino acid utilization in A. aminofermentans M3/9T. The metabolic reconstruction was performed with KEGG pathway maps represented in GenDB. The glycolysis and the pentose phosphate pathways are highlighted in pink and green, respectively. Amino acids proposed to be utilized by A. aminofermentans M3/9T are written in green and corresponding transport systems are displayed in blue ovals. Metabolic pathways shown in the figure are completely encoded in the genome.
Paper: The novel oligopeptide utilizing species Anaeropeptidivorans aminofermentans M3/9T, its role in anaerobic digestion and occurrence as deduced from large-scale fragment recruitment analyses. Irena Maus, et al. Front Microbiol. 2022;13:1032515. PMC9682168, F3
Pathway figure: Novel oligopeptide utilizing species Anaeropeptidivorans aminofermentans M3/9T, its role in anaerobic digestion and occurrence as deduced from large-scale fragment recruitment analyses
